Caption: Schematic Diagram Illustrating the Infections of JPS Larvae by Different Fungi. This schematic diagram delineates the comparable and divergent response pathways exhibited by JPS larvae when infected by Beauveria bassiana (Bb) and Metarhizium anisopliae (Ma). It highlights the shared and unique mechanisms through which the larvae counteract infections from Bb or Ma, as well as the adaptive pathways employed by the fungi in response to the larval host
Paper: Comparative Transcriptomics Unveils Pathogen-Specific mTOR Pathway Modulation in Monochamus alternatus Infected with Entomopathogenic Fungi. Haoran Guan, et al. Insects. 2025 Oct;16(10). PMC12565087, F3
Pathway figure: Schematic Diagram Illustrating the Infections of JPS Larvae by Different Fungi
